OptFlux repository model iCyj826: Vitamin B12 metabolism
Organism: an organism that the file does not name
1 reaction and 1 gene.
The model file names no subsystems; reactions are grouped by the subsystem or pathway that their identifiers have in BiGG, VMH, KEGG or MetaCyc, so a group may be only a fragment of its pathway.

reaction | equation | compartment | EC | gene rule | PMID
THRPD: threonine-phosphate decarboxylase | H+ + L-Threonine phosphate → CO2 + (R)-1-Aminopropan-2-yl phosphate | cytosol | - | Cyan7822_1040 | -